NOTCH3 Intracellular Domain Regulates Transcription

Organism: Homo sapiens
Source: Reactome R-HSA-9013508; GO: positive regulation of transcription of Notch receptor target (GO:0007221)

Part of: Signaling by NOTCH3

In the nucleus, NICD3 forms a complex with RBPJ (CBF1, CSL) and MAML (mastermind) proteins MAML1, MAML2 or MAML3 (possibly also MAMLD1). NICD3:RBPJ:MAML complex, also known as the NOTCH3 coactivator complex, activates transcription from RBPJ-binding promoter elements (Lin et al. 2002). While NOTCH1 prefers paired RBPJ binding sites, NOTCH3 preferentially binds to single RBPJ binding sites (Ong et al. 2006).
NOTCH3 coactivator complex induces transcription of the well established NOTCH target genes HES1 (Lin et al. 2002, Boelens et al. 2014), HEYL (Maier and Gessler 2000, Geimer Le Lay et al. 2014), HES5 (Lin te al. 2002, Shimizu et al. 2002), and HEY2 (Wang et al. 2002).
NOTCH3 positively regulates transcription of the pre-T-cell receptor alpha chain (PTCRA, commonly known as pT-alpha or pre-TCRalpha) (Talora et al. 2003, Bellavia et al. 2007). IK1, splicing isoform of the transcription factor Ikaros (IKZF1), competes with RBPJ for binding to the PTCRA promoter and inhibits PTCRA transcription. NOTCH3, through pre-TCR signaling, stimulates expression of the RNA binding protein HuD, which promotes splicing of IKZF1 into dominant negative isoforms. These dominant negative isoforms of IKZF1 heterodimerize with IK1, preventing its binding to target DNA sequences and thus contributing to sustained transcription of PTCRA (Bellavia et al. 2007, reviewed by Bellavia, Mecarrozzi, Campese, Grazioli, Gulino and Screpanti 2007).
NOTCH3-triggered pre-TCR-signaling downregulates the activity of the transcription factor TCF3 (E2A), through ERK-dependent induction of ID1. Inhibition of TCF3-mediated transcription downstream of NOTCH3 contributes to development of T-cell lymphomas in transgenic mice expressing NICD3 (Talora et al. 2003). Activation of ERKs downstream of NOTCH3-stimulated pre-TCR signaling leads to phosphorylation of the transcription factor TAL1, formation of the TAL1:SP1 complex, and activation of cyclin D1 (CCND1) transcription, which stimulates cell division (Talora et al. 2006).
NOTCH3 signaling can activate NF-kappaB (NFKB)-mediate transcription either indirectly, through activation of pre-TCR signaling, or directly, through association of NOTCH3 with IKKA. NFKB is constitutively active in T lymphoma cells derived from NOTCH3 transgenic mice (Vacca et al. 2006).
Transcription of the PLXND1 gene, encoding the semaphorin receptor Plexin D1, is directly stimulated by NOTCH1 and NOTCH3 coactivator complexes. PLXND1 is involved in neuronal migration and cancer cell invasiveness (Rehman et al. 2016). Expression of FABP7 (BLBP) in radial glia is positively regulated by NOTCH1 and NOTCH3 during neuronal migration (Anthony et al. 2005, Keilani and Sugaya 2008).
NOTCH3 gene is frequently amplified in ovarian cancer (Park et al. 2006). NOTCH3 coactivator complex directly stimulates DLGAP5 transcription. DLGAP5 is involved in G2/M transition and is overexpressed in ovarian cancer cells. (Chen et al. 2012). Another gene overexpressed in ovarian cancer whose transcription is directly stimulated by NOTCH3 is PBX1 (Park et al. 2008). The NOTCH3 coactivator complex directly stimulates WWC1 gene transcription. WWC1 gene encodes protein Kibra, involved in Hippo signaling. NOTCH3-mediated induction of WWC1 positively regulates Hippo signaling and inhibits epithelial-to-mesenchymal transition (EMT) in triple negative breast cancer cells (Zhang et al. 2016).
References, PMID: 11971902, 18593473, 16368887, 17332745, 15879553, 16365048, 27841855, 12386158, 22396495, 14566327, 11866432, 27749937, 16498412, 18032925, 18974129

Steps in order:

Step 1. NICD3 binds RBPJ and MAML in the nucleus
In the nucleus, NICD3 forms a complex with RBPJ (CBF1, CSL) and MAML (mastermind) proteins MAML1, MAML2 or MAML3 (possibly also MAMLD1). NICD3:RBPJ:MAML complex activates transcription from RBPJ-binding promoter elements (Lin et al. 2002).
Besides NICD3, RBPJ and MAML, NOTCH3 coactivator complex likely includes other proteins shown as components of the NOTCH1 coactivator complex. Since disruption of the RBPJ:NCOR corepressor and MAML-mediated recruitment of transcriptional activators has not been studied in the context of NICD3, it is not shown here. More details are available in the pathway Signaling by NOTCH1.
Many NOTCH-regulated genes have paired RBPJ-binding sites in their promoters, in head-to-head arrangement, and require cooperative formation of dimeric NOTCH transcription complexes for transcriptional activation (Nam et al. 2007).
Reaction: RBPJ + NOTCH3(1662-2321) + MAML => NOTCH3 coactivator complex
Location: nucleoplasm
Where:
  MAML = any of MAML1, MAML2, MAML3, MAMLD1
  NOTCH3 coactivator complex = complex of RBPJ, NOTCH3(1662-2321), MAML
References, PMID: 12386158
Follows, from another pathway: NICD3 traffics to the nucleus (in NOTCH3 Activation and Transmission of Signal to the Nucleus)
Leads to: step 16, step 9, step 7, step 20, step 17, step 6, step 4, step 14, step 11, step 18, step 12, step 2
Leads on, in another pathway, to: NOTCH3 gene transcription (in Pre-NOTCH Transcription and Translation)

Step 2. NOTCH1,NOTCH3 coactivator complex binds PLXND1 gene promoter
PLXND1 gene promoter possesses an RBPJ-binding site which is necessary for NOTCH1 and NOTCH3-mediated induction of PLXND1 transcription. It is therefore concluded that NOTCH1 and NOTCH3 co-activator complexes directly bind to the PLXND1 gene promoter (Rehman et al. 2016).
Reaction: NOTCH1,NOTCH3 coactivator complexes + PLXND1 gene => NOTCH1,NOTCH3 coactivator complex:PLXND1 gene
Location: nucleoplasm
Where:
  NOTCH1,NOTCH3 coactivator complexes = any of NOTCH3 coactivator complex, NOTCH1 Coactivator Complex
  NOTCH1 Coactivator Complex = complex of NICD1:RBPJ:SNW1, MAML, CREBBP, EP300, PCAF
  NICD1:RBPJ:SNW1 = complex of SNW1, RBPJ, NOTCH1(1754-2555)
  PCAF = any of KAT2B, KAT2A
  NOTCH1,NOTCH3 coactivator complex:PLXND1 gene = complex of NOTCH1,NOTCH3 coactivator complexes, PLXND1 gene
References, PMID: 27749937
Follows, from another pathway: NICD1 in complex with RBPJ (CSL) recruits MAML (in NOTCH1 Intracellular Domain Regulates Transcription)
Leads to: step 3

Step 3. PLXND1 gene expression is stimulated by NOTCH1,NOTCH3 coactivator complexes
PLXND1 gene transcription is stimulated by NOTCH1 and NOTCH3 coactivator complexes. PLXND1 encodes the semaphorin receptor Plexin-D1, involved in neuronal migration as well as cancer cell invasiveness (Rehman et al. 2016).
Reaction: PLXND1 gene [nucleoplasm] => PLXND1 [plasma membrane]
Positive regulators: NOTCH1,NOTCH3 coactivator complex:PLXND1 gene [nucleoplasm] (active unit: NOTCH1,NOTCH3 coactivator complexes)
References, PMID: 27749937

Step 4. NOTCH3 coactivator complex binds HEYL gene promoter
Based on the findings that the NOTCH3 coactivator complex component RBPJ (CSL) binds to RBPJ response elements in the promoter of the HEYL gene (Geimer Le Lay et al. 2014) and that HEYL gene expression is stimulated by NOTCH3 (Maier and Gessler 2000) and overlaps with NOTCH3 expression in vascular smooth muscle cells and the thymus (Leimeister et al. 2000), it can be concluded that the NOTCH3 coactivator complex binds the promoter of the HEYL gene.
Reaction: HEYL Gene + NOTCH3 coactivator complex => NOTCH3 coactivator complex:HEYL gene
Location: nucleoplasm
Where:
  NOTCH3 coactivator complex:HEYL gene = complex of HEYL Gene, NOTCH3 coactivator complex
Leads to: step 5

Step 5. HEYL gene expression is stimulated by NOTCH3
HEYL gene expression is stimulated by NOTCH3 (Maier and Gessler 2000). In developing mouse embryos, Notch3 expression overlaps with HeyL expression in vascular smooth muscle cells and in the thymus (Leimeister et al. 2000).
Reaction: HEYL Gene => HEYL
Location: nucleoplasm
Positive regulators: NOTCH3 coactivator complex:HEYL gene
References, PMID: 10964718, 11044625

Step 6. NOTCH3 coactivator complex binds the PTCRA gene promoter
Based on studies in mice, NOTCH3 coactivator complex binds to RBPJ binding sites in the promoter of the PTCRA gene, encoding pre-TCR-alpha (Bellavia et al. 2007).
Reaction: PTCRA gene + NOTCH3 coactivator complex => NOTCH3 coactivator complex:PTCRA gene
Location: nucleoplasm
Where:
  NOTCH3 coactivator complex:PTCRA gene = complex of PTCRA gene, NOTCH3 coactivator complex
Leads to: step 22

Step 7. NOTCH3 coactivator complex binds WWC1 (Kibra) gene promoter
The WWC1 (Kibra) gene promoter region contains two RBPJ-binding sites, one on the sense strand and one on the antisense strand. The NOTCH3 coactivator complex binds to the RBPJ-binding site on the antisense strand (Zhang et al. 2016).
Reaction: WWC1 gene + NOTCH3 coactivator complex => NOTCH3 coactivator complex:WWC1 gene
Location: nucleoplasm
Where:
  NOTCH3 coactivator complex:WWC1 gene = complex of WWC1 gene, NOTCH3 coactivator complex
References, PMID: 27841855
Leads to: step 8

Step 8. WWC1 (Kibra) gene expression is stimulated by NOTCH3
The NOTCH3 coactivator complex directly stimulates WWC1 gene transcription. WWC1 gene encodes the protein Kibra, involved in Hippo signaling. NOTCH3-mediated induction of WWC1 positively regulates Hippo signaling and inhibits epithelial-to-mesenchymal transition (EMT) in triple negative breast cancer cells (Zhang et al. 2016).
Reaction: WWC1 gene [nucleoplasm] => WWC1 [cytosol]
Positive regulators: NOTCH3 coactivator complex:WWC1 gene [nucleoplasm] (active unit: NOTCH3 coactivator complex)
References, PMID: 27841855

Step 9. NOTCH3 coactivator complex binds DLGAP5 gene promoter
NOTCH3 coactivator complex binds the RBPJ (CSL) response elements in the promoter of the DLGAP5 gene. Two adjacent CSL-binding motifs in the DLGAP5 promoter, which are 6 bp apart, are both necessary for NOTCH3-mediated induction of DLGAP5 transcription (Chen et al. 2012).
Reaction: DLGAP5 gene + NOTCH3 coactivator complex => NOTCH3 coactivator complex:DLGAP5 gene
Location: nucleoplasm
Where:
  NOTCH3 coactivator complex:DLGAP5 gene = complex of DLGAP5 gene, NOTCH3 coactivator complex
References, PMID: 22396495
Leads to: step 10

Step 10. DLGAP5 gene transcription is stimulated by NOTCH3
Binding of the NOTCH3 coactivator complex to RBPJ response elements in the promoter of the DLGAP5 gene stimulates DLGAP5 transcription. DLGAP5 is involved in G2/M transition and is overexpressed in ovarian cancer cells. NOTCH3 gene is frequently amplified in ovarian cancer (Chen et al. 2012).
Reaction: DLGAP5 gene [nucleoplasm] => DLGAP5 [cytosol]
Positive regulators: NOTCH3 coactivator complex:DLGAP5 gene [nucleoplasm] (active unit: NOTCH3 coactivator complex)
References, PMID: 22396495

Step 11. NOTCH3 coactivator complex and STAT1 bind HES1 gene promoter
NOTCH3 coactivator complex, composed of at least NICD3 (NOTCH3 intracellular domain), RBPJ and MAML (MAML1, MAML2 or MAML3; possibly MAMLD1), directly binds to RBPJ elements in the HES1 gene promoter (Lin et al. 2002). STAT1 can bind to STAT response elements in the HES1 gene promoter and enhance HES1 transcription induced by NICD3. In breast cancer, stromal cells secrete RNA-containing exosomes. Upon uptake of exosomes by breast cancer cells, STAT1-dependent antiviral signaling is initiated. Stromal cells also express JAG1 ligand on their surface and, in parallel to STAT1 signaling, activate NOTCH3 signaling in NOTCH3-expressing breast cancer cells. Synergistic activation of NOTCH3 and STAT1 increases breast cancer radiation resistance (Boelens et al. 2014).
Reaction: p-Y701-STAT1 dimer + NOTCH3 coactivator complex + HES1 gene => NOTCH3 coactivator complex:p-Y701-STAT1 dimer:HES1 gene
Location: nucleoplasm
Where:
  p-Y701-STAT1 dimer = complex of 2 p-Y701-STAT1(1-750)
  p-Y701-STAT1(1-750): with O4'-phospho-L-tyrosine at 701
  NOTCH3 coactivator complex:p-Y701-STAT1 dimer:HES1 gene = complex of p-Y701-STAT1 dimer, NOTCH3 coactivator complex, HES1 gene
References, PMID: 25417103
Leads to: step 15

Step 12. NOTCH3 coactivator complex binds PBX1 gene promoter
NOTCH3 coactivator complex binds to RBPJ-binding element in the promoter region of the PBX1 gene (Park et al. 2008).
Reaction: PBX1 gene + NOTCH3 coactivator complex => NOTCH3 coactivator complex:PBX1 gene
Location: nucleoplasm
Where:
  NOTCH3 coactivator complex:PBX1 gene = complex of PBX1 gene, NOTCH3 coactivator complex
References, PMID: 18974129
Leads to: step 13

Step 13. PBX1 gene expression is stimulated by NOTCH3
PBX1 gene transcription is directly stimulated by the NOTCH3 coactivator complex (Park et al. 2008). NOTCH3 gene is amplified in high-grade ovarian serous carcinoma and NOTCH3 overexpression contributes to cancer cell growth (Park et al. 2006). Overexpression of NOTCH3 in high-grade ovarian serous carcinoma correlates with overexpression of PBX1 (Park et al. 2006, Park et al. 2008). PBX1 gene encodes a homeodomain transcription factor PBX1 which is a B cell leukemia (B-ALL) oncogene (Nourse et al. 1990, Kamps et al. 1991) and is also overexpressed in melanoma (Shiraishi et al. 2007).
Reaction: PBX1 gene => PBX1
Location: nucleoplasm
Positive regulators: NOTCH3 coactivator complex:PBX1 gene (active unit: NOTCH3 coactivator complex)
References, PMID: 16778208, 16862184, 1672117, 1967982, 18974129

Step 14. NOTCH3 coactivator complex binds HES1 gene promoter
NOTCH3 coactivator complex, composed of at least NICD3 (NOTCH3 intracellular domain), RBPJ and MAML (MAML1, MAML2 or MAML3; possibly MAMLD1), directly binds to RBPJ elements in the HES1 gene promoter (Lin et al. 2002).
Reaction: NOTCH3 coactivator complex + HES1 gene => NOTCH3 coactivator complex:HES1 gene
Location: nucleoplasm
Where:
  NOTCH3 coactivator complex:HES1 gene = complex of NOTCH3 coactivator complex, HES1 gene
References, PMID: 12386158
Leads to: step 15

Step 15. HES1 gene expression is stimulated by NOTCH3 and STAT1
Based on studies in a mouse system, HES1 gene expression is directly stimulated by the NOTCH3 coactivator complex (Lin et al. 2002, Shimizu et al. 2002). Activated STAT1 directly enhances HES1 transcription induced by NICD3 (Boelens et al. 2014).
Reaction: HES1 gene => HES1
Location: nucleoplasm
Positive regulators: NOTCH3 coactivator complex:p-Y701-STAT1 dimer:HES1 gene (active unit: NOTCH3 coactivator complex, p-Y701-STAT1 dimer) | NOTCH3 coactivator complex:HES1 gene (active unit: NOTCH3 coactivator complex)
References, PMID: 12386158, 11866432, 25417103

Step 16. HEY2 gene expression is positively regulated by NOTCH3
Based on a study involving mouse and rat proteins and DNA, NOTCH3 coactivator complex positively regulates transcription of HEY2 (HRT2). Direct binding of NOTCH3 to the HEY2 gene promoter has not been demonstrated (Wang et al. 2002).
Reaction: HEY2 gene => HEY2
Location: nucleoplasm
Positive regulators: NOTCH3 coactivator complex
References, PMID: 11971902

Step 17. HES5 gene expression is stimulated by NOTCH3
Based on studies in mouse, NOTCH3 intracellular domain (NICD3), likely in complex with RBPJ and MAML (MAML1, MAML2 or MAML3), positively regulates transcription from the HES5 gene promoter. While HES5 promoter contains RBPJ binding elements, direct binding of the NOTCH3 coactivator complex to the HES5 promoter has not been demonstrated (Lin et al. 2002, Shimizu et al. 2002). Studies in rats suggest that NOTCH3-mediated upregulation of HES5 plays a key role in the development of pulmonary arterial hypertension. NOTCH3 and HES5 are both expressed in vascular smooth muscle cells of small pulmonary arteries of human and rat lungs, with NOTCH3 and HES5 levels increased in hypertensive human and rat lung tissues (Li et al. 2009).
Reaction: HES5 gene => HES5
Location: nucleoplasm
Positive regulators: NOTCH3 coactivator complex
References, PMID: 12386158, 11866432, 19855400

Step 18. FABP7 gene expression is positively regulated by NOTCH1 and NOTCH3
Based on studies in mice, expression of FABP7 (BLBP) in radial glia is positively regulated by NOTCH1 and NOTCH3 during neuronal migration (Anthony et al. 2005, Keilani and Sugaya 2008). The promoter of the mouse Fabp7 gene contains an Rbpj binding site needed for Fabp7 expression (Anthony et al. 2005). Several sites related to the consensus RBPJ binding sequence exist in the human FABP7 gene promoter.
Reaction: BLBP gene (FABP7) [nucleoplasm] => FABP7 [cytosol]
Positive regulators: NOTCH1,NOTCH3 coactivator complexes [nucleoplasm]
References, PMID: 18593473, 15879553

Step 19. STAT1 binds HEY1 gene promoter
STAT1 can bind to STAT response elements in the HEY1 gene promoter and enhances HEY1 transcription induced by NICD3 (Boelens et al. 2014).
Reaction: p-Y701-STAT1 dimer + HEY1 gene => p-Y701-STAT1 dimer:HEY1 gene
Location: nucleoplasm
Where:
  p-Y701-STAT1 dimer:HEY1 gene = complex of p-Y701-STAT1 dimer, HEY1 gene
References, PMID: 25417103
Leads to: step 20

Step 20. HEY1 gene expression is positively regulated by NOTCH3 and STAT1
Based on a study involving mouse and rat proteins and DNA, NOTCH3 coactivator complex positively regulates transcription of HEY1 (HRT1). Direct binding of NOTCH3 to the HEY1 gene promoter has not been demonstrated (Wang et al. 2002). STAT1 directly enhances HEY1 gene transcription induced by NICD3. In breast cancer, stromal cells secrete RNA-containing exosomes. Upon uptake of exosomes by breast cancer cells, STAT1-dependent antiviral signaling is initiated. Stromal cells also express JAG1 ligand on their surface and, in parallel to STAT1 signaling, activate NOTCH3 signaling in NOTCH3-expressing breast cancer cells. Synergistic activation of NOTCH3 and STAT1 increases breast cancer radiation resistance (Boelens et al. 2014).
Reaction: HEY1 gene => HEY1
Location: nucleoplasm
Positive regulators: p-Y701-STAT1 dimer:HEY1 gene (active unit: p-Y701-STAT1 dimer) | NOTCH3 coactivator complex
References, PMID: 11971902, 25417103

Step 21. IK1 binds the PTCRA gene promoter
IK1, the splicing isoform 1 of the transcription factor Ikaros (IKZF1), binds to the promoter of the PTCRA gene, encoding pre-TCR-alpha. IK1-bindining sites overlap with RBPJ-binding sites. Therefore, IK1 competes with NOTCH3 coactivator complexes for binding to the PTCRA promoter (Bellavia et al. 2007). It is unknown which IK1 heterodimerization partners are involved in binding to the PTCRA promoter.
Reaction: IKZF1-1 + PTCRA gene => IK1:PTCRA gene
Location: nucleoplasm
Where:
  IK1:PTCRA gene = complex of IKZF1-1, PTCRA gene
Leads to: step 22

Step 22. PTCRA gene expression is stimulated by NOTCH3 and inhibited by IK1
Based on studies in mice, NOTCH3 intracellular domain NICD3 positively regulates transcription of the PTCRA gene, encoding pre-T-cell receptor alpha (pre-TCR-alpha or pTalpha). NICD3-mediated induction of PTCRA transcription is RBPJ and MAML dependent, and the PTCRA promoter contains several RBPJ-binding sites (Talora et al. 2003, Bellavia et al. 2007). IK1, splicing isoform of the transcription factor Ikaros (IKZF1), competes with RBPJ for binding to the PTCRA promoter and inhibits PTCRA transcription. NOTCH3, through pre-TCR signaling, stimulates expression of the RNA binding protein HuD, which promotes splicing of IKZF1 into dominant negative isoforms. These dominant negative isoforms of IKZF1 heterodimerize with IK1, preventing its binding to target DNA sequences and thus contributing to sustained transcription of PTCRA (Bellavia et al. 2007, reviewed by Bellavia, Mecarrozzi, Campese, Grazioli, Gulino and Screpanti 2007).
Reaction: PTCRA gene [nucleoplasm] => PTCRA [plasma membrane]
Positive regulators: NOTCH3 coactivator complex:PTCRA gene [nucleoplasm] (active unit: NOTCH3 coactivator complex)
Inhibited by: IK1:PTCRA gene [nucleoplasm] (active unit: IKZF1-1)
References, PMID: 14566327, 17332745, 18032925

Participating genes (25): CREBBP, DLGAP5, EP300, FABP7, HES1, HES5, HEY1, HEY2, HEYL, IKZF1, KAT2A, KAT2B, MAML1, MAML2, MAML3, MAMLD1, NOTCH1, NOTCH3, PBX1, PLXND1, PTCRA, RBPJ, SNW1, STAT1, WWC1